EC 4.2.99.18: DNA-(apurinic or apyrimidinic site) lyase (BRENDA) (part 11 of 21)
Reaction: the C-O-P bond 3' to the apurinic or apyrimidinic site in DNA is broken by a beta-elimination reaction, leaving a 3'-terminal unsaturated sugar and a product with a terminal 5'-phosphate

KM:
- Km for AP cleavage is similar to that for 5'-deoxyribose-5-phosphate removal, it explains the relative difference in apurinic/apyrimidinic cleavage observed with the plasmid and apurinic/apyrimidinic duplex oligonucleotide with the former containing a 100fold higher concentration of apurinic/apyrimidinic sites (100 uracil residues per plasmid molecule) than the oligonucleotides-based substrate.; Human alphaherpesvirus 1 [Bogani 2008]
- Michaelis-Menten kinetic study, overview; Homo sapiens [Kotera 2015]
- Steady-state kinetic analysis of Ape1 AP endonuclease activity at 10 mM Mg2+ with and without 5 mM ATP indicates a less than 2fold difference in KM-value but an 19fold enhancement in kcat in the presence of ATP, suggesting an enhancement of the catalytic reaction specifically; Homo sapiens [Berquist 2008]
- kinetic analysis of human 8-oxoguanine-DNA glycosylase activation through APE1, overview; Homo sapiens [Kladova 2018]
- kinetic mechanism of 3'-end nucleotide removal in the 3'-5'-exonuclease process catalyzed by APE1 under pre-steady-state conditions, interaction of enzyme APE1 with DNA containing an abasic site, overview; Homo sapiens [Kuznetsova 2018a]
- measurement of conformational dynamics of DNA at pre-steady-state conditions, stopped-flow measurements. Rate and equilibrium constants for wild-type enzyme and mutant H83A Apn1 interactions with DNA substrates F(2-aPu) and AP(2-aPu), F is tetrahydrofuran; Saccharomyces cerevisiae [Dyakonova 2015]
- pKa calculations; Homo sapiens [Batebi 2018]
- pre-steady-state kinetic analysis of structural rearrangements of the DNA substrates and uncleavable ligands during their interaction with Endo III; Escherichia coli [Kuznetsov 2015]
- pre-steady-state kinetic analysis, kinetic analysis of DNA binding, stopped flow measurements, overview; Homo sapiens [Kuznetsova 2018b]
- rate constants of DNA substrate cleavage by APE1 and dissociation constants of APE1/DNA substrate complexes. Analysis of efficacy of APE1 binding to modified DNA duplexes and kinetics of enzyme-substrate complex formation by stopped flow measurements, kinetics, overview; Homo sapiens [Kuznetsov 2016]
- steady-state Michaelis-Menten kinetic analysis; Mycobacterium tuberculosis [Khanam 2015]
- steady-state kinetic analysis; Helicobacter pylori [Turgimbayeva 2018]
- stopped-flow fluorescence measurements, kinetic analysis of nucleotide incision repair (NIR) pathway compared to base excision DNA repair (BER) pathway. Rate constants of wild-type Apn1 interaction with substrate DHU(2-aPu), overview. Proposed kinetic mechanisms, containing two or three binding steps, for the interaction of wild-type Apn1 with substrate DHU(2-aPu); Saccharomyces cerevisiae [Dyakonova 2018]
- stopped-flow fluorescence techniques to conduct a comparative kinetic analysis of the conformational transitions in human apurinic/apyrimidinic endonuclease 1 (APE1) and in DNA containing an abasic site in the course of their interaction. Influence of different concentrations of Mg2+ and other metal ions on stopped-flow kinetics, overview; Homo sapiens [Miroshnikova 2016]
- 0.000000048 mM for DNA containing 5-OH-C/G (P211R mutant, pH 7.5, 37°C, presence of Mg2+); Homo sapiens [Eide 2001]
- 0.00000005 mM for DNA containing 5-OH-C/G (wild-type, pH 7.5, 37°C, presence of Mg2+ or EDTA); Homo sapiens [Eide 2001]
- 0.00000007 mM for DNA containing 5-OH-C/A (wild-type, pH 7.5, 37°C, presence of EDTA); Homo sapiens [Eide 2001]
- 0.000000083 mM for DNA containing apurinic/apyrimidinic sites (wild-type, Nei placed opposite A); Escherichia coli [Kropachev 2006]
- 0.00000009 mM for DNA containing 5-OH-C/G (P211R mutant, pH 7.5, 37°C, presence of EDTA); Homo sapiens [Eide 2001]
- 0.00000011 mM for DNA containing apurinic/apyrimidinic sites (wild-type, Nei placed opposite G); Escherichia coli [Kropachev 2006]
- 0.00000014 mM for DNA containing 5-OH-C/A (P211R mutant, pH 7.5, 37°C, presence of Mg2+); Homo sapiens [Eide 2001]
- 0.0000002 mM for DNA containing 5-OH-C/A (P211R mutant, pH 7.5, 37°C, presence of EDTA); Homo sapiens [Eide 2001]
- 0.0000002 mM for DNA containing 5-OH-C/A (wild-type, pH 7.5, 37°C, presence of Mg2+); Homo sapiens [Eide 2001]
- 0.0000002 mM for DNA containing thymine glycol (pH 7.5, 30°C); Escherichia coli [Kow 1987]
- 0.00000052 mM for DNA containing apurinic sites (pH 7.5, 30°C); Escherichia coli [Kow 1987]
- 0.00000056 mM for DNA containing urea (pH 7.5, 30°C); Escherichia coli [Kow 1987]
- 0.0000009 mM for DNA containing tetrahydrofuranyl/G (pH 7.5, 37°C); Saccharomyces cerevisiae [Ishchenko 2003]
- 0.000001 mM for DNA containing 5-OH-C/G (G212 mutant, pH 7.5, 37°C, presence of EDTA); Homo sapiens [Eide 2001]
- 0.0000012 mM for DNA containing 5-OH-C/G (G212 mutant, pH 7.5, 37°C, presence of Mg2+); Homo sapiens [Eide 2001]
- 0.0000013 mM for DNA containing tetrahydrofuranyl/G (pH 7.5, 37°C); Escherichia coli [Ishchenko 2003]
- 0.0000015 mM for DNA containing thymine glycol (pH 7.5); Escherichia coli [Purmal 1996]
- 0.00000167 mM for DNA containing O-benzylhydroxylamine (pH 7.5); Escherichia coli [Purmal 1996]
- 0.0000017 mM for DNA containing 5-OH-C/A (G212 mutant, pH 7.5, 37°C, presence of Mg2+); Homo sapiens [Eide 2001]
- 0.0000023 mM for 5'-GACAAGCGCAG-(5R,6S)-2'-deoxy-5,6-dihydroxyuridine-CAGCCGAACAC-3' (wild-type, Nei placed opposite G); Escherichia coli [Kropachev 2006]
- 0.0000023 mM for 5'-GACAAGCGCAG-(5S,6R)-2'-deoxy-5,6-dihydroxyuridine-CAGCCGAACAC-3' (wild-type, Nei placed opposite G); Escherichia coli [Kropachev 2006]
- 0.0000027 mM for DNA containing apurinic site (37°C, pH 8); Mus musculus [Nes 1980b]
- 0.0000027 mM for duplex oligonucleotide containing a tetrahydrofuran*G pair (pH 6.8, 37°C, nucleotide incison repair activity); Homo sapiens [Gros 2004]
- 0.00000284 mM for DNA containing O-methylhydroxylamine (pH 7.5); Escherichia coli [Purmal 1996]
- 0.0000032 mM for 5'-GACAAGCGCAG-(5R,6S)-2'-deoxy-5,6-dihydroxyuridine-CAGCCGAACAC-3' (wild-type, Nei placed opposite A); Escherichia coli [Kropachev 2006]
- 0.0000034 mM for 43-mer oligonucleotide containing apurinic/apyrimidinic sites (37°C, wild-type enzyme); Homo sapiens [Izumi 2004]
- 0.0000035 mM for 5'-CTCTCCCTTC-5,6-dihydrouracil-CTCCTTTCCTCT-3' (wild-type, Nei placed opposite T); Escherichia coli [Kropachev 2006]
- 0.0000035 mM for DNA containing 5-OH-C/A (G212 mutant, pH 7.5, 37°C, presence of EDTA); Homo sapiens [Eide 2001]
- 0.0000036 mM for 35 base pair oligonucleotide containing 5,6-dihydrouracil opposite G (pH 7.6, 37°C, wild-type enzyme); Escherichia coli [Watanabe 2005]
- 0.0000044 mM for 5'-GACAAGCGCAG-(5R,6S)-2'-deoxy-5,6-dihydroxyuridine-CAGCCGAACAC-3' (wild-type, Nei placed opposite C); Escherichia coli [Kropachev 2006]
- 0.0000044 mM for 5'-GACAAGCGCAG-(5R,6S)-2'-deoxy-5,6-dihydroxyuridine-CAGCCGAACAC-3' (wild-type, Nei placed opposite T); Escherichia coli [Kropachev 2006]
- 0.0000046 mM for 5'-GACAAGCGCAG-(5S,6R)-2'-deoxy-5,6-dihydroxyuridine-CAGCCGAACAC-3' (wild-type, Nei placed opposite T); Escherichia coli [Kropachev 2006]
- 0.0000047 mM for 5'-GACAAGCGCAG-(5S,6R)-2'-deoxy-5,6-dihydroxyuridine-CAGCCGAACAC-3' (wild-type, Nei placed opposite C); Escherichia coli [Kropachev 2006]
- 0.0000057 mM for AP-DNA-RNA (1 mM Mg2+); Homo sapiens [Berquist 2008]
- 0.0000059 mM for 35 base pair oligonucleotide containing 5,6-dihydroxy-5,6-dihydrothymine opposite G (pH 7.6, 37°C, wild-type enzyme); Escherichia coli [Watanabe 2005]
- 0.0000064 mM for 37mer with AP/G (pH 6.8, 37°C, Ntg2p); Saccharomyces cerevisiae [Meadows 2003]
- 0.0000066 mM for 5'-CTCTCCCTTC-5,6-dihydrouracil-CTCCTTTCCTCT-3' (wild-type, Nei placed opposite C); Escherichia coli [Kropachev 2006]
- 0.0000067 mM for 37mer with AP/T (pH 6.8, 37°C, Ntg1p); Saccharomyces cerevisiae [Meadows 2003]
- 0.0000072 mM for duplex oligonucleotide containing a alpha-2'-deoxyadenosine*T pair (pH 6.8, 37°C, nucleotide incison repair activity); Homo sapiens [Gros 2004]
- 0.0000084 mM for duplex oligonucleotide containing a 5,6-dihydro-2'-deoxyuridine*G pair (pH 6.8, 37°C, nucleotide incison repair activity); Homo sapiens [Gros 2004]
- 0.0000085 mM for 5'-CTCTCCCTTC-5,6-dihydrouracil-CTCCTTTCCTCT-3' (wild-type, Nei placed opposite G); Escherichia coli [Kropachev 2006]
- 0.0000091 mM for 35 base pair oligonucleotide containing 5,6-dihydrouracil opposite A (pH 7.6, 37°C, wild-type enzyme); Escherichia coli [Watanabe 2005]
- 0.0000094 mM for 37mer with AP/T (pH 6.8, 37°C, Ntg2p); Saccharomyces cerevisiae [Meadows 2003]
- 0.0000097 mM for 35 base pair oligonucleotide containing 5,6-dihydroxy-5,6-dihydrothymine opposite A (pH 7.6, 37°C, wild-type enzyme); Escherichia coli [Watanabe 2005]
- 0.000011 mM for 37mer with AP/A (pH 6.8, 37°C, Ntg1p); Saccharomyces cerevisiae [Meadows 2003]
- 0.0000136 mM for 43-mer oligonucleotide containing apurinic/apyrimidinic sites (37°C, mutant enzyme N226A); Homo sapiens [Izumi 2004]
- 0.000015 mM for 30mer THF-T duplex (pH 8.0, 37°C, recombinant His-tagged enzyme); Helicobacter pylori [Turgimbayeva 2018]
- 0.000015 mM for thymidine-labeled DNA; Micrococcus luteus [Grafstrom 1982c]
- 0.000016 mM for 5'-GACAAGCGCAG-(5S,6R)-2'-deoxy-5,6-dihydroxyuridine-CAGCCGAACAC-3' (wild-type, Nei placed opposite A); Escherichia coli [Kropachev 2006]
- 0.0000184 mM for 43-mer oligonucleotide containing apurinic/apyrimidinic sites (37°C, mutant enzyme N229A); Homo sapiens [Izumi 2004]
- 0.0000213 mM for DNA containing apurinic/apyrimidinic site (pH 7.6, room temperature); Homo sapiens [Xu 2003]
- 0.0000218 mM for 37mer with AP/A (pH 6.8, 37°C, Ntg2p); Saccharomyces cerevisiae [Meadows 2003]
- 0.000022 mM for DNA containing apurinic/apyrimidinic sites (mutant QLY/AAA, Nei placed opposite G); Escherichia coli [Kropachev 2006]
- 0.000023 mM for DNA containing 5,6-dihydrothymidine/A (pH 7.5, 37°C); Saccharomyces cerevisiae [Ishchenko 2003]
- 0.0000238 mM for AP-DNA-DNA (1 mM Mg2+); Homo sapiens [Berquist 2008]
- 0.000024 mM for double-stranded DNA with abasic sites; Homo sapiens [Marenstein 2004]
- 0.000025 mM for 37mer with AP/G (pH 6.8, 37°C, Ntg1p); Saccharomyces cerevisiae [Meadows 2003]
- 0.000026 mM for DNA containing 5-hydroxy-2'-deoxyuridine/G (pH 7.5, 37°C); Saccharomyces cerevisiae [Ishchenko 2003]
- 0.0000262 mM for 26-bp-oligonucleotide (pH 7.5, 37°C); Toxoplasma gondii [Onyango 2011]
- 0.0000278 mM for 43-mer oligonucleotide containing apurinic/apyrimidinic sites (37°C, mutant enzyme N226A/N229A); Homo sapiens [Izumi 2004]
- 0.000028 mM for DNA containing apurinic/apyrimidinic sites (mutant QLY/AAA, Nei placed opposite A); Escherichia coli [Kropachev 2006]
- 0.00003 mM for alkylated-depurinated DNA (pH 8); Daucus carota [Talpaert-Borle 1982]
- 0.0000368 mM for 43-mer oligonucleotide containing the AP-site analog THF at nt 31 (wild-type, presence of 2 mM Mg2+); Homo sapiens [Mantha 2008]
- 0.000037 mM for 37mer with AP/C (pH 6.8, 37°C, Ntg1p); Saccharomyces cerevisiae [Meadows 2003]
- 0.000038 mM for 5'-CTCTCCCTTC-5,6-dihydrouracil-CTCCTTTCCTCT-3' (mutant QLY/AAA, Nei placed opposite A); Escherichia coli [Kropachev 2006]
- 0.000038 mM for DNA containing 5,6-dihydrothymidine/A (pH 7.5, 37°C); Escherichia coli [Ishchenko 2003]
- 0.000042 mM for 5'-CTCTCCCTTC-5,6-dihydrouracil-CTCCTTTCCTCT-3' (mutant QLY/AAA, Nei placed opposite G); Escherichia coli [Kropachev 2006]
- 0.000046 mM for 37mer with AP/C (pH 6.8, 37°C, Ntg2p); Saccharomyces cerevisiae [Meadows 2003]
- 0.000048 mM for 18-mer containing P33-labeled tetrahydrofuran (enzyme dephosphorylated by lambda phosphatase, pH 7.5, 22°C); Cricetulus griseus [Borjigin 2010]
- 0.000049 mM for 5'-GACAAGCGCAG-(5R,6S)-2'-deoxy-5,6-dihydroxyuridine-CAGCCGAACAC-3' (mutant QLY/AAA, Nei placed opposite G); Escherichia coli [Kropachev 2006]
- 0.00005 mM for DNA containing 2,6-diamino-4-hydroxy-5-N-methylformamidopyrimidine/C (pH 7.5, 37°C); Saccharomyces cerevisiae [Ishchenko 2003]
- 0.00005 mM for oligomer with G/U pair (D308A mutant, pH 7.5); Homo sapiens [Lebedeva 2002]
- 0.0000536 mM for 43-mer oligonucleotide containing the AP-site analog THF at nt 31 (mutant C99S, presence of 2 mM Mg2+); Homo sapiens [Mantha 2008]
- 0.000054 mM for 5'-CTCTCCCTTC-5,6-dihydrouracil-CTCCTTTCCTCT-3' (mutant deltaQLY, Nei placed opposite G); Escherichia coli [Kropachev 2006]
- 0.0000642 mM for 5'-Cy3-CAAGGTAGTrUATCCTTG-1-Black Hole Quencher1-3' (native enzyme); Rattus norvegicus [Kim 2010]
- 0.000066 mM for 5'-GACAAGCGCAG-(5R,6S)-2'-deoxy-5,6-dihydroxyuridine-CAGCCGAACAC-3' (mutant deltaQLY, Nei placed opposite A); Escherichia coli [Kropachev 2006]
- 0.000069 mM for DNA containing dihydrouracil (wild-type, pH 8, 37°C); Homo sapiens [Ikeda 1998]
- 0.000075-0.00062 mM for DNA containing apurinic site (dsDNA, pH 7.5, 37°C); Homo sapiens [Beloglazova 1997]
- 0.000077 mM for 5'-CTCTCCCTTC-5,6-dihydrouracil-CTCCTTTCCTCT-3' (mutant Q261A, Nei placed opposite G); Escherichia coli [Kropachev 2006]
- 0.000081 mM for 18-mer containing P33-labeled tetrahydrofuran (enzyme phosphorylated by casein kinase II, pH 7.5, 22°C); Cricetulus griseus [Borjigin 2010]
- 0.000088 mM for AP-DNA (wild-type in rAP-containing oligonucleotide cleavage assay); Escherichia coli [Garcin 2008]
- 0.000093 mM for 12-mer oligodeoxyribonucleotide containing a natural AP site (wild-type, pH 7.5, 25°C); Homo sapiens [Kanazhevskaya 2010]
- 0.000098 mM for 12-mer oligodeoxyribonucleotide containing a tetrahydrofuran analogue at the natural AP site (wild-type, pH 7.5, 25°C); Homo sapiens [Kanazhevskaya 2010]
- 0.000098 mM for DNA with 2-deoxyribonolactone (pH 7.6, room temperature); Homo sapiens [Xu 2003]
- 0.0001 mM for oligomer with G/U pair (wild-type, pH 7.5); Homo sapiens [Lebedeva 2002]
- 0.000103 mM for DNA containing dihydrouridine/G (pH 7.5, 37°C); Saccharomyces cerevisiae [Ishchenko 2003]
- 0.00012 mM for AP-DNA (mutant Y72F in rAP-containing oligonucleotide cleavage assay); Escherichia coli [Garcin 2008]
- 0.00012 mM for oligomer with G/U pair (D283A mutant, pH 7.5); Homo sapiens [Lebedeva 2002]
- 0.000133 mM for 35 base pair oligonucleotide containing 5,6-dihydrouracil opposite G (pH 7.6, 37°C, mutant enzyme R184A); Escherichia coli [Watanabe 2005]
- 0.000136 mM for THF-containing oligonucleotide (APE1 mutant D70A, AP endonuclease activity); Homo sapiens [Castillo-Acosta 2009]
- 0.00014 mM for 5'-CTCTCCCTTC-5,6-dihydrouracil-CTCCTTTCCTCT-3' (mutant QLY/AAA, Nei placed opposite C); Escherichia coli [Kropachev 2006]
- 0.000154 mM for THF-containing oligonucleotide (Ape1, AP endonuclease activity); Homo sapiens [Castillo-Acosta 2009]
- 0.00016 mM for 37mer with dihydrouridine (pH 6.8, 37°C, Scr2); Saccharomyces cerevisiae [You 1998]
- 0.00016 mM for 5'-CTCTCCCTTC-5,6-dihydrouracil-CTCCTTTCCTCT-3' (mutant QLY/AAA, Nei placed opposite T); Escherichia coli [Kropachev 2006]
- 0.00016 mM for 5'-CTCTCCCTTC-5,6-dihydrouracil-CTCCTTTCCTCT-3' (wild-type, Nei placed opposite A); Escherichia coli [Kropachev 2006]
- 0.00017 mM for DNA containing dihydrouracil (K212R mutant, pH 8, 37°C); Homo sapiens [Ikeda 1998]
- 0.0001792 mM for 34FDNA; Homo sapiens [Berquist 2008]
- 0.000184 mM for THF-containing oligonucleotide (LMAP mutant A138D, AP endonuclease activity); Leishmania major [Castillo-Acosta 2009]
- 0.00019 mM for 5'-GACAAGCGCAG-(5R,6S)-2'-deoxy-5,6-dihydroxyuridine-CAGCCGAACAC-3' (mutant QLY/AAA, Nei placed opposite T); Escherichia coli [Kropachev 2006]
- 0.0002 mM for THF-containing oligonucleotide (LMAP, AP endonuclease activity); Leishmania major [Castillo-Acosta 2009]
- 0.00021 mM for 5'-GACAAGCGCAG-(5S,6R)-2'-deoxy-5,6-dihydroxyuridine-CAGCCGAACAC-3' (mutant Q261A, Nei placed opposite G); Escherichia coli [Kropachev 2006]
- 0.00022 mM for 12-mer oligodeoxyribonucleotide containing a natural AP site (mutant Y171F/P173L/N174K, pH 7.5, 25°C); Homo sapiens [Kanazhevskaya 2010]
- 0.000227 mM for 37mer with dihydrouridine (pH 6.8, 37°C, Scr1); Saccharomyces cerevisiae [You 1998]
- 0.00024 mM for 5'-GACAAGCGCAG-(5R,6S)-2'-deoxy-5,6-dihydroxyuridine-CAGCCGAACAC-3' (mutant Q261A, Nei placed opposite G); Escherichia coli [Kropachev 2006]
- 0.00024 mM for oligomer with G/U pair (D283/D308A mutant, pH 7.5); Homo sapiens [Lebedeva 2002]
- 0.00025 mM for DNA with 2,6-diamino-4-hydroxy-5-N-methylformamidopyrimidine/C (pH 7.5, 37°C); Escherichia coli [Ishchenko 2003]
- 0.00026 mM for 5'-CTCTCCCTTC-5,6-dihydrouracil-CTCCTTTCCTCT-3' (mutant Q261A, Nei placed opposite A); Escherichia coli [Kropachev 2006]
- 0.00027 mM for 5'-CTCTCCCTTC-5,6-dihydrouracil-CTCCTTTCCTCT-3' (mutant Q261A, Nei placed opposite C); Escherichia coli [Kropachev 2006]
- 0.00028 mM for cytosine-labeled DNA; Micrococcus luteus [Grafstrom 1982c]
- 0.000316 mM for DNA containing 5-hydroxy-2'-deoxyuridine/G (pH 7.5, 37°C); Escherichia coli [Ishchenko 2003]
- 0.000424 mM for 5'-Cy3-CAAGGTAGTrUATCCTTG-1-Black Hole Quencher1-3' (recombinant enzyme); Homo sapiens [Kim 2010]
- 0.000428 mM for single-stranded DNA with abasic sites; Homo sapiens [Marenstein 2004]
- 0.00058 mM for 5'-CTCTCCCTTC-8-oxo-7,8-dihydroguanine-CTCCTTTCCTCT-3' (wild-type, Nei placed opposite G); Escherichia coli [Kropachev 2006]
- 0.00061 mM for 5'-CTCTCCCTTC-8-oxo-7,8-dihydroguanine-CTCCTTTCCTCT-3' (wild-type, Nei placed opposite A); Escherichia coli [Kropachev 2006]
- 0.00068 mM for 5'-CTCTCCCTTC-8-oxo-7,8-dihydroguanine-CTCCTTTCCTCT-3' (wild-type, Nei placed opposite C); Escherichia coli [Kropachev 2006]
- 0.00082 mM for 5'-TCGAGGATCCTGAGCTCGAGTCGACGXTCGCGAATTCTGCGGATCCAAGC-3' (pH 7.5, 37°C); Homo sapiens [Adhikari 2012]
- 0.000884 mM for DNA (LMAP mutant A138D, 3'-phosphodiesterase activity); Leishmania major [Castillo-Acosta 2009]
- 0.00091 mM for 5'-TCGAGGATCCTGAGCTCGAGTCGACGXTCGCGAATTCTGCGGATCCAAGC-3' (pH 7.5, 37°C); Mus musculus [Adhikari 2012]
- 0.0013 mM for 5'-CTCTCCCTTC-8-oxo-7,8-dihydroguanine-CTCCTTTCCTCT-3' (wild-type, Nei placed opposite T); Escherichia coli [Kropachev 2006]
- 0.0013 mM for oligomer with G/U pair (H309N mutant, pH 7.5); Homo sapiens [Lebedeva 2002]
- 0.001365 mM for DNA (LMAP, 3'-phosphodiesterase activity); Leishmania major [Castillo-Acosta 2009]
- 0.0014 mM for 5'-CTCTCCCTTC-5,6-dihydrouracil-CTCCTTTCCTCT-3' (mutant Q261A, Nei placed opposite T); Escherichia coli [Kropachev 2006]
- 0.001561 mM for 34FRNA; Homo sapiens [Berquist 2008]
- 0.001587 mM for DNA (APE1 mutant D70A, 3'-phosphodiesterase activity); Homo sapiens [Castillo-Acosta 2009]
- 0.001689 mM for DNA (APE1, 3'-phosphodiesterase activity); Homo sapiens [Castillo-Acosta 2009]
- 0.00192 mM for 35 base pair oligonucleotide containing 5,6-dihydroxy-5,6-dihydrothymine opposite G (pH 7.6, 37°C, mutant enzyme R184A); Escherichia coli [Watanabe 2005]
- 0.004 mM for (dA)230*(dT,dU)230 (ratio dT:dU is 15, partially depyrimidinated by uracil-DNA glycosylase, pH 8); Daucus carota [Talpaert-Borle 1982]
- 0.004 mM for 35 base pair oligonucleotide containing 5,6-dihydroxy-5,6-dihydrothymine opposite A (pH 7.6, 37°C, mutant enzyme R184A); Escherichia coli [Watanabe 2005]
- 0.0061 mM for CAAXACCTTCATCCTTTCC (ssDNA, X: AP site, pH 7.5, 37°C); Homo sapiens [Beloglazova 1997]
- 0.0075 mM for AP-DNA (mutant Y72A in rAP-containing oligonucleotide cleavage assay); Escherichia coli [Garcin 2008]
- 0.0075 mM for CAXAACCTTCATCCTTTCC (ssDNA, X: AP site, pH 7.5, 37°C); Homo sapiens [Beloglazova 1997]
- 0.008 mM for DNA containing apurinic sites; Homo sapiens [Shaper 1982]
- 0.0091 mM for CXAAACCTTCATCCTTTCC (ssDNA, X = AP site, pH 7.5, 37°C); Homo sapiens [Beloglazova 1997]
- 0.011 mM for AP-DNA (mutant R37A in rAP-containing oligonucleotide cleavage assay); Escherichia coli [Garcin 2008]
- 0.013 mM for CTAGTCAXCACTGTCTGTGGATAC (ssDNA, X: AP site, pH 7.5, 37°C); Homo sapiens [Beloglazova 1997]
- 0.0163 mM for GTACGTAXCCACAGACAGTGATGA (ssDNA, X: AP site, pH 7.5, 37°C); Homo sapiens [Beloglazova 1997]
- 0.065 mM for 1-amino-4-(4-{(E)-[(4E)-6-chloro-4-[(3-sulfophenyl)imino]-3,4-dihydro-1,3,5-triazin-2(1H)-ylidene]amino}-3-sulfoanilino)-9,10-dioxo-9,10-dihydroanthracene-2-sulfonic acid; Homo sapiens [Simeonov 2009]
- 0.14 mM for 35 base pair oligonucleotide containing 5,6-dihydrouracil opposite A (pH 7.6, 37°C, mutant enzyme R184A); Escherichia coli [Watanabe 2005]
- 100 mM for DNA containing an abasic site (pH 7.5, wild-type enzyme, low salt concentration (82 mM NaCl)); Homo sapiens [Mundle 2004]
- 108 mM for DNA containing an abasic site (pH 7.5, mutant enzyme Y128A, high salt concentration (150 mM NaCl)); Homo sapiens [Mundle 2004]
- 110 mM for DNA containing an abasic site (pH 7.5, wild-type enzyme, high salt concentration (150 mM NaCl)); Homo sapiens [Mundle 2004]
- 140 mM for DNA containing an abasic site (pH 7.5, mutant enzyme Y128A, low salt concentration (82 mM NaCl)); Homo sapiens [Mundle 2004]
- 165 mM for DNA containing an abasic site (pH 7.5, mutant enzyme Y269A, low salt concentration (82 mM NaCl)); Homo sapiens [Mundle 2004]
- 255 mM for DNA containing an abasic site (pH 7.5, mutant enzyme Y171F, low salt concentration (82 mM NaCl)); Homo sapiens [Mundle 2004]
- 310 mM for DNA containing an abasic site (pH 7.5, mutant enzyme Y171A, high salt concentration (150 mM NaCl)); Homo sapiens [Mundle 2004]
- 360 mM for DNA containing an abasic site (pH 7.5, mutant enzyme Y171A, low salt concentration (82 mM NaCl)); Homo sapiens [Mundle 2004]
- 413 mM for DNA containing an abasic site (pH 7.5, mutant enzyme Y269A, high salt concentration (150 mM NaCl)); Homo sapiens [Mundle 2004]
- for AP-DNA (not detected in mutant E261Q in rAP-containing oligonucleotide cleavage assay); Escherichia coli [Garcin 2008]

kcat:
- wild-type APE1 cleaves AP sites more efficiently than D70A mutant with a kcat value for the incision of an AP site aproximately 10fold higher; Homo sapiens [Castillo-Acosta 2009]
- 0.0000048 s-1 for 5'-CTCTCCCTTC-5,6-dihydrouracil-CTCCTTTCCTCT-3' (mutant deltaQLY, Nei placed opposite G); Escherichia coli [Kropachev 2006]
- 0.000013 s-1 for 5'-CTCTCCCTTC-5,6-dihydrouracil-CTCCTTTCCTCT-3' (mutant Q261A, Nei placed opposite C); Escherichia coli [Kropachev 2006]
- 0.000015 s-1 for 5'-CTCTCCCTTC-5,6-dihydrouracil-CTCCTTTCCTCT-3' (mutant Q261A, Nei placed opposite G); Escherichia coli [Kropachev 2006]
- 0.000023 s-1 for 5'-CTCTCCCTTC-5,6-dihydrouracil-CTCCTTTCCTCT-3' (mutant Q261A, Nei placed opposite A); Escherichia coli [Kropachev 2006]
- 0.000035 s-1 for DNA containing 5-OH-C/A (+ G 212 mutant, pH 7.5, 37°C, presence of Mg2+); Homo sapiens [Eide 2001]
- 0.0000567 s-1 for DNA containing dihydrouracil (K212R mutant, pH 8, 37°C); Homo sapiens [Ikeda 1998]
- 0.000065 s-1 for 5'-CTCTCCCTTC-5,6-dihydrouracil-CTCCTTTCCTCT-3' (mutant QLY/AAA, Nei placed opposite G); Escherichia coli [Kropachev 2006]
- 0.0000667 s-1 for DNA containing 5-OH-C/A (+ G 212 mutant, pH 7.5, 37°C, presence of EDTA); Homo sapiens [Eide 2001]
- 0.000067 s-1 for 5'-CTCTCCCTTC-5,6-dihydrouracil-CTCCTTTCCTCT-3' (mutant Q261A, Nei placed opposite T); Escherichia coli [Kropachev 2006]
- 0.00007167 s-1 for 5'-CTCTCCCTTC-5,6-dihydrouracil-CTCCTTTCCTCT-3' (mutant QLY/AAA, Nei placed opposite A); Escherichia coli [Kropachev 2006]
- 0.0001 s-1 for DNA containing 5-OH-C/A (P211R mutant, pH 7.5, 37°C, presence of Mg2+); Homo sapiens [Eide 2001]
- 0.000153 s-1 for 12-mer oligodeoxyribonucleotide containing a natural AP site (mutant Y171F/P173L/N174K, pH 7.5, 25°C); Homo sapiens [Kanazhevskaya 2010]
- 0.000233 s-1 for DNA containing 5-OH-C/G (+ G 212 mutant, pH 7.5, 37°C, presence of Mg2+); Homo sapiens [Eide 2001]
- 0.0003 s-1 for oligomer with G/U pair (H309N mutant, pH 7.5); Homo sapiens [Lebedeva 2002]
- 0.000333 s-1 for DNA containing 5-OH-C/A (wild-type, pH 7.5, 37°C, presence of Mg2+); Homo sapiens [Eide 2001]
- 0.0005 s-1 for 3'-fluorescein-labeled 5'-AACTTCGTGCAGGCATGGTAG(dU)TTGTCTACT-3' (pH 8, 37°C); Homo sapiens [Mueller 2017]
- 0.0005 s-1 for DNA containing 5-OH-C/A (P211R mutant, pH 7.5, 37°C, presence of EDTA); Homo sapiens [Eide 2001]
- 0.0005 s-1 for DNA containing 5-OH-C/A (wild-type, pH 7.5, 37°C, presence of EDTA); Homo sapiens [Eide 2001]
- 0.0005 s-1 for DNA containing 5-OH-C/G (P211R mutant, pH 7.5, 37°C, presence of Mg2+); Homo sapiens [Eide 2001]
- 0.000583 s-1 for 5'-CTCTCCCTTC-5,6-dihydrouracil-CTCCTTTCCTCT-3' (wild-type, Nei placed opposite A); Escherichia coli [Kropachev 2006]
- 0.000583 s-1 for DNA containing 5-OH-C/G (P211R mutant, pH 7.5, 37°C, presence of EDTA); Homo sapiens [Eide 2001]
- 0.000667 s-1 for DNA containing 5-OH-C/G (wild-type, pH 7.5, 37°C, presence of EDTA); Homo sapiens [Eide 2001]
- 0.0007 s-1 for 37mer with AP/A (pH 6.8, 37°C, Ntg1p); Saccharomyces cerevisiae [Meadows 2003]
- 0.0007 s-1 for DNA containing an abasic site (pH 7.5, mutant enzyme Y171A, high salt concentration (150 mM NaCl)); Homo sapiens [Mundle 2004]
- 0.0008 s-1 for DNA containing an abasic site (pH 7.5, mutant enzyme Y171A, low salt concentration (82 mM NaCl)); Homo sapiens [Mundle 2004]
- 0.000833 s-1 for DNA containing 5-OH-C/G (wild-type, pH 7.5, 37°C, presence of Mg2+); Homo sapiens [Eide 2001]
- 0.0009 s-1 for DNA containing an abasic site (pH 7.5, mutant enzyme Y171F, low salt concentration (82 mM NaCl)); Homo sapiens [Mundle 2004]
- 0.00108 s-1 for 37mer with AP/G (pH 6.8, 37°C, Ntg1p); Saccharomyces cerevisiae [Meadows 2003]
- 0.00117 s-1 for DNA containing 5-OH-C/G (+ G 212 mutant, pH 7.5, 37°C, presence of EDTA); Homo sapiens [Eide 2001]
- 0.0015 s-1 for DNA containing apurinic/apyrimidinic sites (mutant QLY/AAA, Nei placed opposite A); Escherichia coli [Kropachev 2006]
- 0.00183 s-1 for DNA containing apurinic/apyrimidinic sites (mutant QLY/AAA, Nei placed opposite G); Escherichia coli [Kropachev 2006]
- 0.002 s-1 for DNA containing dihydrouracil (wild-type, pH 8, 37°C); Homo sapiens [Ikeda 1998]
- 0.002 s-1 for duplex oligonucleotide containing a alpha-2'-deoxyadenosine*T pair (pH 6.8, 37°C,nucleotide incison repair activity); Homo sapiens [Gros 2004]
- 0.002 s-1 for duplex oligonucleotide containing a tetrahydrofuran*G pair (pH 6.8, 37°C, nucleotide incison repair activity); Homo sapiens [Gros 2004]
- 0.0025 s-1 for 5'-GACAAGCGCAG-(5R,6S)-2'-deoxy-5,6-dihydroxyuridine-CAGCCGAACAC-3' (mutant deltaQLY, Nei placed opposite A); Escherichia coli [Kropachev 2006]
- 0.0027 s-1 for duplex oligonucleotide containing a 5,6-dihydro-2'-deoxyuridine*G pair (pH 6.8, 37°C, necleotide incison repair activity); Homo sapiens [Gros 2004]
- 0.003167 s-1 for 5'-CTCTCCCTTC-5,6-dihydrouracil-CTCCTTTCCTCT-3' (wild-type, Nei placed opposite T); Escherichia coli [Kropachev 2006]
- 0.00323 s-1 for 37mer with AP/G (pH 6.8, 37°C, Ntg2p); Saccharomyces cerevisiae [Meadows 2003]
- 0.00333 s-1 for DNA containing 5,6-dihydrothymidine/A (pH 7.5, 37°C); Saccharomyces cerevisiae [Ishchenko 2003]
- 0.00417 s-1 for 4-hydroxy-5-N-methylformamidopyrimidine/C (pH 7.5, 37°C); Escherichia coli [Ishchenko 2003]
- 0.00512 s-1 for 37mer with AP/A (pH 6.8, 37°C, Ntg2p); Saccharomyces cerevisiae [Meadows 2003]
- 0.00567 s-1 for 4-hydroxy-5-N-methylformamidopyrimidine/C (pH 7.5, 37°C); Saccharomyces cerevisiae [Ishchenko 2003]
- 0.00567 s-1 for 5'-GACAAGCGCAG-(5S,6R)-2'-deoxy-5,6-dihydroxyuridine-CAGCCGAACAC-3' (mutant Q261A, Nei placed opposite G); Escherichia coli [Kropachev 2006]
- 0.00583 s-1 for 5'-GACAAGCGCAG-(5R,6S)-2'-deoxy-5,6-dihydroxyuridine-CAGCCGAACAC-3' (mutant Q261A, Nei placed opposite G); Escherichia coli [Kropachev 2006]
- 0.007 s-1 for 37mer with AP/T (pH 6.8, 37°C, Ntg1p); Saccharomyces cerevisiae [Meadows 2003]
- 0.00783 s-1 for 5'-CTCTCCCTTC-8-oxo-7,8-dihydroguanine-CTCCTTTCCTCT-3' (wild-type, Nei placed opposite A); Escherichia coli [Kropachev 2006]

References:
[Talpaert-Borle 1982] Talpaert-Borle, M.; Liuzzi, M. Base-excision repair in carrot cells. Partial purification and characterization of uracil-DNA glycosylase and apurinic/apyrimidinic endodeoxyribonuclease (1982), Eur. J. Biochem., 124, 435-440.
[Shaper 1982] Shaper, N.L.; Grafstrom, R.H.; Grossman, L. Human placental apurinic/apyrimidinic endonuclease. Its isolation and characterization (1982), J. Biol. Chem., 257, 13455-13458.
[Nes 1980b] Nes, I.F. Purification and characterization of an endonuclease specific for sites in DNA from a permanently established mouse palsmocytoma cell line (1980), Nucleic Acids Res., 8, 1575-1589.
[Kow 1987] Kow, Y.W.; Wallace, S.S. Mechanismm of action of Escherichia coli endonuclease III (1987), Biochemistry, 26, 8200-8206.
[Beloglazova 1997] Beloglazova, N.G.; Petruseva, I.O.; Bulychev, N.V.; Maksakova, G.A.; Johnson, F.; Nevinskii, G.A. Isolation and substrate specificity of apurinic/apyrimidinic endonuclease from human placenta (1997), Mol. Biol., 31, 946-951.
[Eide 2001] Eide, L.; Luna, L.; Gustad, E.C.; Henderson, P.T.; Essigmann, J.M.; Demple, B.; Seeberg, E. Human endonuclease III acts preferentially on DNA damage opposite guanine residues in DNA (2001), Biochemistry, 40, 6653-6659.
[Ikeda 1998] Ikeda, S.; Biswas, T.; Roy, R.; Izumi, T.; Boldogh, I.; Kurosky, A.; Sarker, A.H.; Seki, S.; Mitra, S. Purification and characterization of human NTH1, a homolog of Escherichia coli endonuclease III. Direct identification of Lys-212 as the active nucleophilic residue (1998), J. Biol. Chem., 273, 21585-21593.
[Ishchenko 2003] Ishchenko, A.A.; Sanz, G.; Privezentzev, C.V.; Maksimenko, A.V.; Saparbaev, M. Characterisation of new substrate specificities of Escherichia coli and Saccharomyces cerevisiae AP endonucleases (2003), Nucleic Acids Res., 31, 6344-6353.
[Lebedeva 2002] Lebedeva, N.A.; Khodyreva, S.N.; Favre, A.; Lavrik, O.I. AP endonuclease 1 has no biologically significant 3'->5'-exonuclease activity (2002), Biochem. Biophys. Res. Commun., 300, 182-187.
[Meadows 2003] Meadows, K.L.; Song, B.; Doetsch, P.W. Characterization of AP lyase activities of Saccharomyces cerevisiae Ntg1p and Ntg2p: implications for biological function (2003), Nucleic Acids Res., 31, 5560-5567.
[Purmal 1996] Purmal, A.A.; Rabow, L.E.; Lampman, G.W.; Cunningham, R.P.; Kow, Y.W. A common mechanism of action for the N-glycosylase activity of DNA N-glycosylase/AP lyases from E. coli and T4 (1996), Mutat. Res., 364, 193-207.
[Xu 2003] Xu, Y.j.; DeMott, M.S.; Hwang, J.T.; Greenberg, M.M.; Demple, B. Action of human apurinic endonuclease (Ape1) on C1'-oxidized deoxyribose damage in DNA (2003), DNA Repair, 2, 175-185.
[You 1998] You, H.J.; Swanson, R.L.; Doetsch, P.W. Saccharomyces cerevisiae possesses two functional homologues of Escherichia coli endonuclease III (1998), Biochemistry, 37, 6033-6040.
[Grafstrom 1982c] Grafstrom, R.H.; Park, L.; Grossman, L. Enzymatic repair of pyrimidine dimer-containing DNA. A 5' dimmer DNA glycosylase: 3'apyrimidinic endonuclease mechanism from Micrococcus luteus (1982), J. Biol. Chem., 257, 13456-13474.
[Izumi 2004] Izumi, T.; Schein, C.H.; Oezguen, N.; Feng, Y.; Braun, W. Effects of backbone contacts 3' to the abasic site on the cleavage and the product binding by human apurinic/apyrimidinic endonuclease (APE1) (2004), Biochemistry, 43, 684-689.
[Mundle 2004] Mundle, S.T.; Fattal, M.H.; Melo, L.F.; Coriolan, J.D.; O'Regan, N.E.; Strauss, P.R. Novel role of tyrosine in catalysis by human AP endonuclease 1 (2004), DNA Repair, 3, 1447-1455.
[Marenstein 2004] Marenstein, D.R.; Wilson, D.M., 3rd; Teebor, G.W. Human AP endonuclease (APE1) demonstrates endonucleolytic activity against AP sites in single-stranded DNA (2004), DNA Repair, 3, 527-533.
[Watanabe 2005] Watanabe, T.; Blaisdell, J.O.; Wallace, S.S.; Bond, J.P. Engineering functional changes in Escherichia coli endonuclease III based on phylogenetic and structural analyses (2005), J. Biol. Chem., 280, 34378-34384.
[Gros 2004] Gros, L.; Ishchenko, A.A.; Ide, H.; Elder, R.H.; Saparbaev, M.K. The major human AP endonuclease (Ape1) is involved in the nucleotide incision repair pathway (2004), Nucleic Acids Res., 32, 73-81.
[Kropachev 2006] Kropachev, K.Y.; Zharkov, D.O.; Grollman, A.P. Catalytic mechanism of Escherichia coli endonuclease VIII: roles of the intercalation loop and the zinc finger (2006), Biochemistry, 45, 12039-12049.
[Berquist 2008] Berquist, B.R.; McNeill, D.R.; Wilson, D.M. Characterization of abasic endonuclease activity of human Ape1 on alternative substrates, as well as effects of ATP and sequence context on AP site incision (2008), J. Mol. Biol., 379, 17-27.
[Mantha 2008] Mantha, A.K.; Oezguen, N.; Bhakat, K.K.; Izumi, T.; Braun, W.; Mitra, S. Unusual role of a cysteine residue in substrate binding and activity of human AP-endonuclease 1 (2008), J. Mol. Biol., 379, 28-37.
[Garcin 2008] Garcin, E.D.; Hosfield, D.J.; Desai, S.A.; Haas, B.J.; Bjoeras, M.; Cunningham, R.P.; Tainer, J.A. DNA apurinic-apyrimidinic site binding and excision by endonuclease IV (2008), Nat. Struct. Mol. Biol., 15, 515-522.
[Castillo-Acosta 2009] Castillo-Acosta, V.M.; Ruiz-Perez, L.M.; Yang, W.; Gonzalez-Pacanowska, D.; Vidal, A.E. Identification of a residue critical for the excision of 3-blocking ends in apurinic/apyrimidinic endonucleases of the Xth family (2009), Nucleic Acids Res., 37, 1829-1842.
[Bogani 2008] Bogani, F.; Boehmer, P.E. The replicative DNA polymerase of herpes simplex virus 1 exhibits apurinic/apyrimidinic and 5-deoxyribose phosphate lyase activities (2008), Proc. Natl. Acad. Sci. USA, 105, 11709-11714.
[Kim 2010] Kim, S.E.; Gorrell, A.; Rader, S.D.; Lee, C.H. Endoribonuclease activity of human apurinic/apyrimidinic endonuclease 1 revealed by a real-time fluorometric assay (2010), Anal. Biochem., 398, 69-75.
[Simeonov 2009] Simeonov, A.; Kulkarni, A.; Dorjsuren, D.; Jadhav, A.; Shen, M.; McNeill, D.R.; Austin, C.P.; Wilson, D.M. Identification and characterization of inhibitors of human apurinic/apyrimidinic endonuclease APE1 (2009), PLoS ONE, 4, e5740.
[Kanazhevskaya 2010] Kanazhevskaya, L.Y.; Koval, V.V.; Zharkov, D.O.; Strauss, P.R.; Fedorova, O.S. Conformational transitions in human AP endonuclease 1 and its active site mutant during abasic site repair (2010), Biochemistry, 49, 6451-6461.
[Onyango 2011] Onyango, D.O.; Naguleswaran, A.; Delaplane, S.; Reed, A.; Kelley, M.R.; Georgiadis, M.M.; Sullivan, W.J. Base excision repair apurinic/apyrimidinic endonucleases in apicomplexan parasite Toxoplasma gondii (2011), DNA Repair, 10, 466-475.
[Borjigin 2010] Borjigin, M.; Martinez, B.; Purohit, S.; de la Rosa, G.; Arenaz, P.; Stec, B. Chinese hamster apurinic/apyrimidinic endonuclease (chAPE1) expressed in sf9 cells reveals that its endonuclease activity is regulated by phosphorylation (2010), FEBS J., 277, 4732-4740.
[Adhikari 2012] Adhikari, S.; Manthena, P.V.; Kota, K.K.; Karmahapatra, S.K.; Roy, G.; Saxena, R.; Uren, A.; Roy, R. A comparative study of recombinant mouse and human apurinic/apyrimidinic endonuclease (2012), Mol. Cell. Biochem., 362, 195-201.
[Dyakonova 2015] Dyakonova, E.S.; Koval, V.V.; Lomzov, A.A.; Ishchenko, A.A.; Fedorova, O.S. The role of His-83 of yeast apurinic/apyrimidinic endonuclease Apn1 in catalytic incision of abasic sites in DNA (2015), Biochim. Biophys. Acta, 1850, 1297-1309 .
[Dyakonova 2018] Dyakonova, E.S.; Koval, V.V.; Lomzov, A.A.; Ishchenko, A.A.; Fedorova, O.S. Apurinic/apyrimidinic endonuclease Apn1 from Saccharomyces cerevisiae is recruited to the nucleotide incision repair pathway Kinetic and structural features (2018), Biochimie, 152, 53-62 .
[Kotera 2015] Kotera, N.; Poyer, F.; Granzhan, A.; Teulade-Fichou, M.P. Efficient inhibition of human AP endonuclease 1 (APE1) via substrate masking by abasic site-binding macrocyclic ligands (2015), Chem. Commun. (Camb.), 51, 15948-15951 .
[Kladova 2018] Kladova, O.A.; Bazlekowa-Karaban, M.; Baconnais, S.; Pietrement, O.; Ishchenko, A.A.; Matkarimov, B.T.; Iakovlev, D.A.; Vasenko, A.; Fedorova, O.S.; Le Cam, E.; Tudek, B.; Kuznetsov, N.A.; Saparbaev, M. The role of the N-terminal domain of human apurinic/apyrimidinic endonuclease 1, APE1, in DNA glycosylase stimulation (2018), DNA Repair, 64, 10-25 .
[Kuznetsov 2015] Kuznetsov, N.A.; Kladova, O.A.; Kuznetsova, A.A.; Ishchenko, A.A.; Saparbaev, M.K.; Zharkov, D.O.; Fedorova, O.S. Conformational dynamics of DNA repair by Escherichia coli endonuclease III (2015), J. Biol. Chem., 290, 14338-14349 .
[Miroshnikova 2016] Miroshnikova, A.D.; Kuznetsova, A.A.; Vorobjev, Y.N.; Kuznetsov, N.A.; Fedorova, O.S. Effects of mono- and divalent metal ions on DNA binding and catalysis of human apurinic/apyrimidinic endonuclease 1 (2016), Mol. Biosyst., 12, 1527-1539 .
[Kuznetsov 2016] Kuznetsov, N.A.; Kupryushkin, M.S.; Abramova, T.V.; Kuznetsova, A.A.; Miroshnikova, A.D.; Stetsenko, D.A.; Pyshnyi, D.V.; Fedorova, O.S. New oligonucleotide derivatives as unreactive substrate analogues and potential inhibitors of human apurinic/apyrimidinic endonuclease APE1 (2016), Mol. Biosyst., 12, 67-75 .
[Kuznetsova 2018a] Kuznetsova, A.A.; Fedorova, O.S.; Kuznetsov, N.A. Kinetic features of 30-50 exonuclease activity of human AP-endonuclease APE1 (2018), Molecules, 23, E2101 .
[Kuznetsova 2018b] Kuznetsova, A.A.; Matveeva, A.G.; Milov, A.D.; Vorobjev, Y.N.; Dzuba, S.A.; Fedorova, O.S.; Kuznetsov, N.A. Substrate specificity of human apurinic/apyrimidinic endonuclease APE1 in the nucleotide incision repair pathway (2018), Nucleic Acids Res., 46, 11454-11465 .
[Turgimbayeva 2018] Turgimbayeva, A.; Abeldenov, S.; Zharkov, D.O.; Ishchenko, A.A.; Ramankulov, Y.; Saparbaev, M.; Khassenov, B. Characterization of biochemical properties of an apurinic/apyrimidinic endonuclease from Helicobacter pylori (2018), PLoS ONE, 13, e0202232 .
[Batebi 2018] Batebi, H.; Dragelj, J.; Imhof, P. Role of AP-endonuclease (Ape1) active site residues in stabilization of the reactant enzyme-DNA complex (2018), Proteins, 86, 439-453 .
[Khanam 2015] Khanam, T.; Shukla, A.; Rai, N.; Ramachandran, R. Critical determinants for substrate recognition and catalysis in the M. tuberculosis class II AP-endonuclease/3'-5' exonuclease III (2015), Biochim. Biophys. Acta, 1854, 505-516 .
[Mueller 2017] Mueller, T.A.; Tobar, M.A.; Perian, M.N.; Hausinger, R.P. Biochemical characterization of AP lyase and m(6)A demethylase activities of human AlkB homologue 1 (ALKBH1) (2017), Biochemistry, 56, 1899-1910 .